EC 2.7.1.92: 5-dehydro-2-deoxygluconokinase (BRENDA)
Reaction: ATP + 5-dehydro-2-deoxy-D-gluconate = ADP + 6-phospho-5-dehydro-2-deoxy-D-gluconate
Class: Transferases > Transferring phosphorus-containing groups > Phosphotransferases with an alcohol group as acceptor
Synonyms: 5-keto-2-deoxyglucono kinase (phosphorylating), 5-keto-2-deoxygluconokinase, DKH kinase, kinase, 5-keto-2-deoxyglucono- (phosphorylating)
BRENDA pathways: myo-inositol biosynthesis
KEGG pathways: Inositol phosphate metabolism; Microbial metabolism in diverse environments
MetaCyc pathways: myo-inositol degradation I

Protein in Klebsiella aerogenes: C1, constitutive strain [Anderson 1971]
Natural substrates and products in Klebsiella aerogenes: ATP + 2-deoxy-5-keto-D-gluconic acid -> ADP + 2-deoxy-5-keto-D-gluconic acid 6-phosphate (involved in myo-inositol degradation) [Anderson 1971]
Substrates and products in Klebsiella aerogenes: ATP + 2-deoxy-5-keto-D-gluconic acid -> ADP + 2-deoxy-5-keto-D-gluconic acid 6-phosphate [Anderson 1971]
Metals and ions in Klebsiella aerogenes: Mg2+ (MgCl2 is included in assay mixture on the assumption that it is required) [Anderson 1971]
Activators (+) in Klebsiella aerogenes: enzyme is induced by growth on myo-inositol [Anderson 1971]
KM in Klebsiella aerogenes: 0.097 mM for 2-deoxy-5-keto-D-gluconic acid [Anderson 1971]; 0.22 mM for ATP [Anderson 1971]
Specific activity in Klebsiella aerogenes: 13.6 µmol/min/mg [Anderson 1971]
Molecular weight in Klebsiella aerogenes: 225000 Da (sucrose density gradient centrifugation) [Anderson 1971]
pH optimum in Klebsiella aerogenes: 7-8.5 (broad, Tris-chloride buffer) [Anderson 1971]; 8 (assay at) [Anderson 1971]
Temperature optimum in Klebsiella aerogenes: 30 °C (assay at) [Anderson 1971]
Stability in Klebsiella aerogenes: purified enzyme is unstable to repeated freezing and thawing in 20 mM potassium phosphate buffer, pH 7, 5 mM EDTA, 10 mM 2-mercaptoethanol [Anderson 1971]
Storage in Klebsiella aerogenes: 0°C, 20 mM potassium phosphate buffer, pH 7, 5 mM EDTA, 10 mM 2-mercaptoethanol, 1 month or more, stable [Anderson 1971]; 4°C, enzyme of DEAE-Sephadex fractions, 20 mM potassium phosphate buffer, pH 7, 5 mM EDTA, 10 mM 2-mercaptoethanol, 0.2 M KCl, 5 months, stable [Anderson 1971]
Purification in Klebsiella aerogenes: partial, 20fold, not seperated from 2-deoxy-5-keto-D-gluconic acid 6-phosphate aldolase [Anderson 1971]

Protein in Klebsiella aerogenes constitutive: C1, constitutive strain [Anderson 1971]
Natural substrates and products in Klebsiella aerogenes constitutive: ATP + 2-deoxy-5-keto-D-gluconic acid -> ADP + 2-deoxy-5-keto-D-gluconic acid 6-phosphate (involved in myo-inositol degradation) [Anderson 1971]
Substrates and products in Klebsiella aerogenes constitutive: ATP + 2-deoxy-5-keto-D-gluconic acid -> ADP + 2-deoxy-5-keto-D-gluconic acid 6-phosphate [Anderson 1971]

References:
[Anderson 1971] Anderson, W.A.; Magasanik, B. The pathway of myo-inositol degradation in Aerobacter aerogenes. Conversion of 2-deoxy-5-keto-D-gluconic acid to glycolytic intermediates (1971), J. Biol. Chem., 246, 5662-5675.